Text mining of the figure suggests these Homo sapiens genes: FOS, SRC, EP300, EGFR, FLG

Caption: Schematic diagram of the proposed synergistic mechanism of P. odoratum in treating itching: “multi-component-multi-target-multi-pathway-pathological intervention”
Paper: Elucidating the Multi-Target Anti-Pruritic Mechanism of Polygonatum odoratum via Integrated Network Pharmacology, Molecular Simulations, and GEO Dataset Validation. Jiabei Chen, et al. Curr Issues Mol Biol. 2026 Apr;48(4). PMC13115042, F13
Pathway figure: Proposed synergistic mechanism of P
